Pathway figure: Fatty acid metabolism of E
Paper: Central Metabolic Responses to the Overproduction of Fatty Acids in Escherichia coli Based on 13C-Metabolic Flux Analysis. Lian He, et al. Biotechnol Bioeng. ;111(3):575-585. PMC5901677, F1

Caption: Fatty acid metabolism of E. coli and the “pull-push-block” strategy for fatty acid production. Overexpression of tesA and fadR pulls and pushes the carbon fluxes to fatty acid production, while knockout of fadE blocks fatty acid degradation. Red-boxed genes are positively regulated by FadR. Green-boxed genes are negatively regulated by the fadR gene product, FadR. Bolded arrows represent reactions enhanced by overexpressing the indicated genes. × represents inactivation of the corresponding pathway by knocking out the indicated gene. ⊤ represents repression or activation exerted by FadR. Full names of genes: accABCD, acetyl-CoA carboxylase; ackA, acetate kinase A; fabA, beta-hydroxydecanoyl thioester dehydrase; fabB, 3-oxoacyl-ACP synthase I; fabD, malonyl-CoA ACP transacylase; fabF, 3-oxoacyl-ACP synthase II; fabG, 3-oxoacyl-ACP reductase; fabH, 3-oxoacyl-ACP synthase III; fabI, enoyl-ACP reductase; fabZ, (3R)-hydroxymyristol acyl carrier protein dehydratase; fadA, 3-ketoacyl-CoA thiolase; fadB, 3-hydroxyacyl-CoA dehydrogenase; fadD, acyl-CoA synthetase; fadE, acyl coenzyme A dehydrogenase; plsB, glycerol-3-phosphate O-acyltransferase; pta, phosphate acetyltransferase; tesA, acyl-ACP thioesterase.
